Pathway figure: Neurokinin-1 receptor is a novel positive regulator of Wnt/Beta-catenin signaling in melanogenesis
Paper: Neurokinin-1 receptor is a novel positive regulator of Wnt/β-catenin signaling in melanogenesis. Jia Zhou, et al. Oncotarget. 2016 Dec 6;7(49):81268-81280. PMC5348391, F9
Possible Homo sapiens genes, matched automatically to the figure's text: GSK3B, APC, CTNNB1, MITF

Caption: SMSP: the NK-1R stimulator; L-733060: the NK-1R inhibitor; +: stimulate; −: inhibit.
